Possible Homo sapiens genes, matched automatically to the figure's text: STAT3, PPP3CC, TP53, PPP3CA, PPP3R2, PPP3R1, PPP3CB, TMF1, FOXC1

Caption: Schematic drawing of developmental switch in neurotrophin dependence. In an immature neuron, calcineurin stimulates degradation of STAT3 by the ubiquitin-proteasome pathway. TMF/ARA 160 is required for STAT3 degradation. In a mature neuron, diminished calcineurin activity results in stabilization of STAT3, which effectively represses a tumor suppressor, p53. The STAT3 survival signaling allows mature neurons to achieve resistance against neurotrophin deprivation. Ub, ubiquitin.
Paper: Signal Transducer and Activator of Transcription 3 (STAT3) Degradation by Proteasome Controls a Developmental Switch in Neurotrophin Dependence. Sachiko Murase. J Biol Chem. 2013 Jul 12;288(28):20151-20161. PMC3711283, FIGURE 9
Pathway figure: Schematic drawing of developmental switch in neurotrophin dependence
